A drug

Properties:
* Formula: C17H19N5O2. (C4H4O4)2
* Exact mass: 557.1758
* Mol weight: 557.5094

Efficacy:
* Antineoplastic, Topoisomerase II inhibitor

Targets:
* TOP2

Class:
* Antineoplastic
* DG01682  Anthracycline antineoplastic
* DG01727  Anthraquinone antineoplastic
* DG01529  Topoisomerase inhibitor
* DG01527  Topoisomerase II inhibitor

Name of this drug: Pixantrone dimaleate (USAN)
KEGG drug D09654
Also called: Pixuvri (TN)

Classification:
* Anatomical Therapeutic Chemical (ATC) classification > L ANTINEOPLASTIC AND IMMUNOMODULATING AGENTS > L01 ANTINEOPLASTIC AGENTS > L01D CYTOTOXIC ANTIBIOTICS AND RELATED SUBSTANCES > L01DB Anthracyclines and related substances > L01DB11 Pixantrone
* Drug groups > Antineoplastic > DG01682  Anthracycline antineoplastic > DG00704  Pixantrone
* Drug groups > Antineoplastic > DG01727  Anthraquinone antineoplastic > DG00704  Pixantrone
* Drug groups > Antineoplastic > DG01529  Topoisomerase inhibitor > DG01527  Topoisomerase II inhibitor > DG00704  Pixantrone
* Target-based classification of drugs > Enzymes > Isomerases (EC5) > DNA topoisomerase > TOP2
* New drug approvals in Europe [br08329.html] > European public assessment reports (EPAR) authorised medicine

Comment:
* anthraquinone derivative
* Treatment of Non-Hodgkin's Lymphoma (NHL)
* ATC code: L01DB11
* Chemical structure group: DG00704

Cross-references:
* CAS: 144675-97-8
* PubChem: 124490394
* LigandBox: D09654
